Pathway figure: Biosynthetic relationships between amino acids, as defined by their biosyntheses and their relationships with the glycolytic pathway and the citric acid cycle
Paper: An extension of the coevolution theory of the origin of the genetic code. Massimo Di Giulio. Biol Direct. 2008;3:37-37. PMC2538516, Figure 1
Possible Homo sapiens genes, matched automatically to the figure's text: GGN, UCN, DAP, CGN

Caption: Biosynthetic relationships between amino acids, as defined by their biosyntheses and their relationships with the glycolytic pathway and the citric acid cycle. The figure was taken from Taylor and Coates [] with a few modifications. The numbers indicate the biosynthetic steps. DAP = diaminopimelic pathway, aKG = alpha-ketoglutarate, OOA = oxalacetic acid, PEP = phosphoenolpyruvate, PGA = phosphoglycerate, R-P3 = 5-phosphoribosylpyrophosphate, Ru-5-P = ribulose-5-phosphate. The other abbreviations are standard.
